Reaction: H2O + N-Palmitoylsphingosine <-> Palmitate + Sphingosine (SABIO-RK)

Homo sapiens: ceramidase (EC 3.5.1.23).
  H2O + N-Palmitoylsphingosine => Palmitate + Sphingosine; rate law Michaelis-Menten; recombinant; pH 9, 37 °C; concentration(Ca2+) 0.001 M, Vmax 3.95e-10 ± 5.3e-11 mol s^-1 g^-1, Km(N-Palmitoylsphingosine) 9.852e-05 ± 1.179e-05 M, Vmax/Km(N-Palmitoylsphingosine) 4e-06 ± 5e-07 l g^-1 s^-1, concentration(N-Palmitoylsphingosine) 2.5e-05 to 0.0005 M
Rattus norvegicus: ceramidase (EC 3.5.1.23), Asah2 (Q91XT9). Source: Purification and characterization of a membrane-bound nonlysosomal ceramidase from rat brain (PMID 10488143).
  N-Palmitoylsphingosine + H2O => Palmitate + Sphingosine; tissue brain; rate law Michaelis-Menten; 37 °C; Km(N-Palmitoylsphingosine) 0.0129 mol, concentration(N-Palmitoylsphingosine) 1e-05 to 0.0002 M, Vmax 7.333e-05 mol s^-1 g^-1, concentration(unknown compound) 0.001 to 0.002 mg/ml
  H2O + N-Palmitoylsphingosine => Sphingosine + Palmitate; tissue brain; rate law Competitive product inhibition; 37 °C; Ki(Sphingosine) 1e-06 M, IC50(Sphingosine) 5e-06 to 1e-05 M